Baker2013 - Cytokine Mediated Inflammation in Rheumatoid Arthritis (BioModels BIOMD0000000550)

Organism: Homo sapiens
Publication: PMID 23002057
Annotated as: Reactome REACT_75790, GO:0050727, GO:0019221

Baker2013 - Cytokine Mediated Inflammation in Rheumatoid Arthritis
This model by Baker M. 2013, describes the interaction between pro and anti-inflammatory cytokine signalling in rheumatoid arthritis.
Using two ordinary differential equations, the first model [BIOMD0000000550] analyses bifurcation and describes different pathological states by altering inflammatory regulation parameters.
The second model [BIOMD0000000549] includes the effect that ageing has on pro-inflammatory signalling, allowing for time-dependant properties and disease progression to be observed. The author also describes potential dosing for reversal of the disease state.
This model is described in the article:
Mathematical modelling of cytokine-mediated inflammation in rheumatoid arthritis.
Baker M, Denman-Johnson S, Brook BS, Gaywood I, Owen MR.
Math Med Biol 2013 Dec; 30(4): 311-337
Abstract:
Rheumatoid arthritis (RA) is a chronic inflammatory disease preferentially affecting the joints and leading, if untreated, to progressive joint damage and disability. Cytokines, a group of small inducible proteins, which act as intercellular messengers, are key regulators of the inflammation that characterizes RA. They can be classified into pro-inflammatory and anti-inflammatory groups. Numerous cytokines have been implicated in the regulation of RA with complex up and down regulatory interactions. This paper considers a two-variable model for the interactions between pro-inflammatory and anti-inflammatory cytokines, and demonstrates that mathematical modelling may be used to investigate the involvement of cytokines in the disease process. The model displays a range of possible behaviours, such as bistability and oscillations, which are strongly reminiscent of the behaviour of RA e.g. genetic susceptibility and remitting-relapsing disease. We also show that the dose regimen as well as the dose level are important factors in RA treatments.

Compartments: Synovium (size 1) BTO:0001823

Species
- a: symbol species_1; initial 0.00577668; fixed; CHEBI:67079. Anti-inflammatory cytokine concentration (dimensionless)
- p: symbol species_2; initial 0.0203298; fixed; FMA:84050. Pro-inflammatory cytokine concentration (dimensionless)

Rules and equations
- d(species_1)/dt = -species_1 + parameter_4 * species_2^2 / (parameter_3^2 + species_2^2)
- d(species_2)/dt = (-parameter_5) * species_2 + 1 / (1 + species_1^2) * (parameter_1 + parameter_2 * species_2^2 / (1 + species_2^2))

Parameters
parameter_1 (alpha1) = 0.025; parameter_2 (alpha2) = 1; parameter_3 (alpha3) = 0.5; parameter_4 (alpha4) = 3.5; parameter_5 (gamma) = 1.25